Pathway: protein glycosylation
Organism: Sapajus apella (Brown-capped capuchin) (Cebus apella)

Class: Protein modification

Member: Galactoside alpha-(1,2)-fucosyltransferase 1, gene FUT1, UniProt Q866E8, EC 2.4.1.69, 2.4.1.344
  a beta-D-galactosyl-(1->4)-N-acetyl-beta-D-glucosaminyl derivative + GDP-beta-L-fucose = an alpha-L-Fuc-(1->2)-beta-D-Gal-(1->4)-beta-D-GlcNAc derivative + GDP + H(+) [RHEA:50668]
  a ganglioside GA1 + GDP-beta-L-fucose => a ganglioside Fuc-GA1 + GDP + H(+) [RHEA:48320]
  a beta-D-Gal-(1->3)-beta-D-GlcNAc-(1->3)-beta-D-Gal-(1->4)-beta-D-Glc-(1<->1')-Cer(d18:1(4E)) + GDP-beta-L-fucose => alpha-L-fucosyl-(1->2)- beta-D-galactosyl-(1->3)-N-acetyl-beta-D-glucosaminyl-(1->3)-beta-D-galactosyl-(1->4)-beta-D-glucosyl-(1<->1')-N-acylsphing-4-enine + GDP + H(+) [RHEA:32175]
  a neolactoside nLc4Cer(d18:1(4E)) + GDP-beta-L-fucose => a neolactoside IV(2)-alpha-Fuc-nLc4Cer(d18:1(4E)) + GDP + H(+) [RHEA:48304]
  a ganglioside GM1 + GDP-beta-L-fucose => a ganglioside Fuc-GM1 + GDP + H(+) [RHEA:48292]
  beta-D-galactosyl-(1->3)-N-acetyl-D-galactosamine + GDP-beta-L-fucose => alpha-L-fucosyl-(1->2)-beta-D-galactosyl-(1->3)-N-acetyl-D-galactosamine + GDP + H(+) [RHEA:62964]
  Location: Golgi apparatus, Golgi stack membrane; Single-pass type II membrane protein
  Evidence for the pathway: by similarity
Member: N-acetyllactosaminide alpha-1,3-galactosyltransferase, gene GGTA1, UniProt Q8SPR2, EC 2.4.1.87
  a beta-D-galactosyl-(1->4)-N-acetyl-beta-D-glucosaminyl derivative + UDP-alpha-D-galactose = an alpha-D-galactosyl-(1->3)-beta-D-galactosyl-(1->4)-N-acetyl-beta-D-glucosaminyl derivative + UDP + H(+) [RHEA:13013]
  Cofactors: Mn(2+)
  Location: Golgi apparatus, Golgi stack membrane; Single-pass type II membrane protein
  Function: Synthesizes the galactose-alpha(1,3)-galactose group by catalyzing the transfer of a galactose residue, with an alpha-1,3 linkage, on terminal lactosaminide (Gal-beta-1,4-GlcNAc-R) disaccharide borne by a glycoprotein or a glycolipid. Preferentially glycosylates proteins, can synthesize galactose-alpha(1,3)-galactose on glycoproteins but cannot synthesize the glycolipid called isogloboside 3 (iGb3) (By similarity).
  Evidence for the pathway: by similarity
